One subsystem of Dias2019 - GSM model of S. pneumoniae R6 (BioModels BIOMD0000001090), a genome-scale metabolic model of Streptococcus pneumoniae R6: 3 reactions and 3 genes.

1. (2S)-2-Isopropyl-3-oxosuccinate=>4-Methyl-2-oxopentanoate+CO2, EC 1.1.1.85
   (2S)-2-Isopropyl-3-oxosuccinate => 4-Methyl-2-oxopentanoate + CO2  (cytoplasmic)
   Genes: leuB [spr1135] or spr1140

2. 2,5-Diaminopyrimidinenucleosidetriphosphate=>2,5-Diamino-6-(5'-triphosphoryl-3',4'-trihydroxy-2'-oxopentyl)-amino-4-oxopyrimidine, EC 3.5.4.16
   2,5-Diaminopyrimidine nucleoside triphosphate => 2,5-Diamino-6-(5'-triphosphoryl-3',4'-trihydroxy-2'-oxopentyl)-amino-4-oxopyrimidine  (cytoplasmic)
   Genes: folE [spr0268]

3. 7,8-Dihydroneopterin3'-triphosphate+H2O<=>2,5-Diamino-6-(5'-triphosphoryl-3',4'-trihydroxy-2'-oxopentyl)-amino-4-oxopyrimidine, EC 3.5.4.16
   H2O + 7,8-Dihydroneopterin 3'-triphosphate <=> 2,5-Diamino-6-(5'-triphosphoryl-3',4'-trihydroxy-2'-oxopentyl)-amino-4-oxopyrimidine  (cytoplasmic)
   Genes: folE [spr0268]

Genes: leuB, spr1140, folE

Subsystem: Spontaneous